Nicotinamide riboside kinase (NRK1, UniProt P53915)

Organism: Saccharomyces cerevisiae S288C
EC: 2.7.1.22; 2.7.1.173

Reactions catalysed
Nicotinamide riboside + Adenosine triphosphate => Nicotinamide ribotide + Adenosine diphosphate + Hydrogen Ion
Adenosine triphosphate + Nicotinate D-ribonucleoside => Adenosine diphosphate + Hydrogen Ion + nicotinate β-D-ribonucleotide

Function
Catalyzes the phosphorylation of nicotinamide riboside (NR) and nicotinic acid riboside (NaR) to form nicotinamide mononucleotide (NMN) and nicotinic acid mononucleotide (NaMN).